TRNA modification in Shewanella baltica (strain OS185)

Class: tRNA modification

Member: tRNA-cytidine(32) 2-sulfurtransferase, gene ttcA (Shew185_2160), UniProt A6WNB3, EC 2.8.1.-
  cytidine(32) in tRNA + S-sulfanyl-L-cysteinyl-[cysteine desulfurase] + AH2 + ATP => 2-thiocytidine(32) in tRNA + L-cysteinyl-[cysteine desulfurase] + A + AMP + diphosphate + H(+) [RHEA:57048]
  Cofactors: Mg(2+), [4Fe-4S] cluster
  Location: Cytoplasm
  Function: Catalyzes the ATP-dependent 2-thiolation of cytidine in position 32 of tRNA, to form 2-thiocytidine (s(2)C32). The sulfur atoms are provided by the cysteine/cysteine desulfurase (IscS) system.
  Evidence for the pathway: by sequence model
